Organism: Homo sapiens
Category: Metabolite Pathway / Metabolic

## Description
Ioxaglic acid is an iodine-containing, low osmolality contrast agent. Ioxaglate is a molecule that consists of six iodine atoms and achieves water solubility by ionization; thus, it is a 3.0 ratio ionic agent. The low-osmolality of ioxaglic acid reduces the risk of adverse events. The occurrence of adverse reactions is more common after the use of high-osmolarity agents: about 15% with a high-osmolarity agent versus 3% with a low-osmolarity agent.

## Proteins
Solute carrier organic anion transporter family member 1B1 (SLCO1B1, Q9Y6L6)

## Compounds and other labels in the diagram
Liver

## References
PMID 29126136, PMID 10358072, PMID 10601278, PMID 10644574

Pathway: Ioxaglic acid Metabolism (SMP0126888, PW128501)